Radiation Resistance: A Matter of Transcription Factors
Radiation Resistance: A Matter of Transcription Factors. Chiara Galeaz, et al. Front Oncol. 2021;11:662840. PMC8204019, F4

Activators and effectors of NRF2 signaling pathway following IR exposure. (A, B) KEAP1-dependent activation of NRF2: IL-6 induces an increase in the phosphorylated form of p62, which combines with the NRF2 inhibitor KEAP1, leading to the release and translocation of NRF2 into the nucleus (A); (B) evidence of mTORC1 involvement in p62 phosphorylation. (C) A putative KEAP1-independent mechanism of NRF2 activation. (D) Canonical transcriptional targets of NRF2; (E) NRF2-mediated regulation of NOTCH1 signaling.

Candidate Homo sapiens genes, from OCR of the figure and alias matching: EGFR, KEAP1, NQO1, GPX4, GCLC, NOTCH1, HES1
